Kulyashov2020 - Genome-Scale Metabolic Model for Geobacillus icigianus (BioModels BIOMD0000001091): Transport reactions (part 2 of 2)
Organism: Geobacillus icigianus
145 reactions and 179 genes.
The model assigns no subsystems; reactions are grouped by the KEGG pathway of their KEGG reaction, so a group may be only a fragment of its pathway.

72. ATP phosphohydrolase (vitamin B12-importing), EC 3.6.3.33
   ATP [cytosol] + Vitamin B12r [extracellular space] + H2O [cytosol] => ADP [cytosol] + Vitamin B12r [cytosol] + H+ [cytosol] + Phosphate [cytosol]
   Genes: EP10_04595 and EP10_12030 and EP10_12040 and EP10_12035

73. K(+)-importing ATPase, EC 3.6.3.12, 3.6.3.10
   ATP [cytosol] + H2O [cytosol] + K+ [extracellular space] => ADP [cytosol] + H+ [cytosol] + K+ [cytosol] + Phosphate [cytosol]
   Genes: EP10_13515 or EP10_13510 or EP10_13520

74. F(1)-ATPase, EC 3.6.3.14
   ADP [cytosol] + 4 H+ [extracellular space] + Phosphate [cytosol] <=> ATP [cytosol] + H2O [cytosol] + 3 H+ [cytosol]
   Genes: EP10_10190 and EP10_10180 and EP10_10170 and EP10_10175 and EP10_10185

75. monosaccharide-transporting ATPase, EC 3.6.3.17
   ATP [cytosol] + Thyminose [extracellular space] + H2O [cytosol] => ADP [cytosol] + Thyminose [cytosol] + H+ [cytosol] + Phosphate [cytosol]
   Genes: EP10_13540 and EP10_13545 and EP10_00095 and EP10_13550 and EP10_00090 and EP10_13555

76. TRANS-RXNAVI-26732.ce.brachyexp.CPD-3609, EC 3.6.3.19
   ATP [cytosol] + H2O [cytosol] + Maltose [extracellular space] => ADP [cytosol] + H+ [cytosol] + Maltose [cytosol] + Phosphate [cytosol]
   Genes: EP10_04230 or (EP10_02225 and EP10_02220) or EP10_04230 or (EP10_03935 and EP10_07875 and EP10_07865 and EP10_03940 and EP10_07870)

77. L-lactate reversible transport via proton symport
   H+ [extracellular space] + L-Lactate [extracellular space] <=> H+ [cytosol] + L-Lactate [cytosol]
   Genes: EP10_06555 and EP10_10600

78. Arsenate transporter
   Arsenate [cytosol] => Arsenate [extracellular space]
   Genes: EP10_04550

79. Isethionate transport via ABC system
   ATP [cytosol] + H2O [cytosol] + Isethionate [extracellular space] => ADP [cytosol] + H+ [cytosol] + Isethionate [cytosol] + Phosphate [cytosol]
   Genes: EP10_09745 and EP10_09740 and EP10_09750

80. butanesulfonate transport via ABC system
   ATP [cytosol] + butanesulfonate [extracellular space] + H2O [cytosol] => ADP [cytosol] + butanesulfonate [cytosol] + H+ [cytosol] + Phosphate [cytosol]
   Genes: EP10_09745 and EP10_09740 and EP10_09750

81. Glycine betaine transport via ABC system
   ATP [cytosol] + BET [extracellular space] + H2O [cytosol] => ADP [cytosol] + BET [cytosol] + H+ [cytosol] + Phosphate [cytosol]
   Genes: EP10_19025 or EP10_19020

82. Glycine betaine transport via proton symport, reversible
   BET [extracellular space] + H+ [extracellular space] <=> BET [cytosol] + H+ [cytosol]
   Genes: EP10_17435

83. Inorganic phosphate transporter
   H+ [cytosol] + Phosphate [cytosol] => H+ [extracellular space] + Phosphate [extracellular space]
   Genes: EP10_04575

84. Alanine-Sodium symporter
   L-Alanine [extracellular space] + Na+ [extracellular space] <=> L-Alanine [cytosol] + Na+ [cytosol]
   Genes: EP10_09240

85. TRANS-RXNBWI-115637.ce.maizeexp.TRP
   H+ [extracellular space] + L-Tryptophan [extracellular space] <=> H+ [cytosol] + L-Tryptophan [cytosol]
   Genes: EP10_09140

86. Gly-Try ABC transporters, EC 3.A.1.5.-
   ATP [cytosol] + Gly-Tyr [extracellular space] + H2O [cytosol] => ADP [cytosol] + Gly-Tyr [cytosol] + H+ [cytosol] + Phosphate [cytosol]
   Genes: (EP10_05085 and EP10_11365) or (EP10_05095 and EP10_11375) or EP10_05090 or (EP10_11380 and EP10_05110)

87. ATP phosphohydrolase (ferric-ion-transporting), EC 3.6.3.30
   ATP [cytosol] + fe3 [extracellular space] + H2O [cytosol] => ADP [cytosol] + fe3 [cytosol] + H+ [cytosol] + Phosphate [cytosol]

88. TRANS-RXNBWI-115525.ce.maizeexp.NA+
   H+ [cytosol] + Na+ [extracellular space] <=> H+ [extracellular space] + Na+ [cytosol]
   Genes: (EP10_00290 and EP10_08035) or (EP10_00290 and EP10_08035)

89. nonpolar-amino-acid-transporting ATPase, EC 3.6.3.22
   ATP [cytosol] + H2O [cytosol] + L-Proline [extracellular space] => ADP [cytosol] + H+ [cytosol] + Phosphate [cytosol] + L-Proline [cytosol]
   Genes: EP10_19025 or EP10_19020

90. cobalt (Co+2) transport via diffusion (extracellular to periplasm)
   Co2+ [cytosol] <=> Co2+ [extracellular space]
   Genes: EP10_12800 and EP10_14165

91. L-methionine S-oxide transport via ABC system
   ATP [cytosol] + H2O [cytosol] + L-Methionine S-oxide [extracellular space] => ADP [cytosol] + H+ [cytosol] + L-Methionine S-oxide [cytosol] + Phosphate [cytosol]
   Genes: EP10_02795 and EP10_03825 and KFX35521.1 and EP10_03820 and EP10_02790

92. Mercury (Hg+2) ABC transporter (periplasm)
   ATP [cytosol] + H2O [cytosol] + Hg2+ [cytosol] => ADP [cytosol] + H+ [cytosol] + Hg2+ [extracellular space] + Phosphate [cytosol]
   Genes: EP10_08115

93. oligopeptide-transporting ATPase, EC 3.6.3.23
   ATP [cytosol] + Ala-Leu [extracellular space] + H2O [cytosol] => ADP [cytosol] + Ala-Leu [cytosol] + H+ [cytosol] + Phosphate [cytosol]
   Genes: (EP10_05085 and EP10_11365) or (EP10_05095 and EP10_11375) or EP10_05090 or (EP10_11380 and EP10_05110)

94. cysteate transport via ABC system
   L-Cysteate [extracellular space] + ATP [cytosol] + H2O [cytosol] => L-Cysteate [cytosol] + ADP [cytosol] + H+ [cytosol] + Phosphate [cytosol]
   Genes: EP10_09745 and EP10_09740 and EP10_09750

95. oligopeptide-transporting ATPase, EC 3.6.3.23
   ATP [cytosol] + gly-asp-L [extracellular space] + H2O [cytosol] => ADP [cytosol] + gly-asp-L [cytosol] + H+ [cytosol] + Phosphate [cytosol]
   Genes: (EP10_11365 and EP10_05085) or (EP10_05095 and EP10_11375) or EP10_05090 or (EP10_11380 and EP10_05110)

96. Fe(III)dicitrate-ABC transport, EC 3.6.3.34
   ATP [cytosol] + Fe(III)dicitrate [extracellular space] + H2O [cytosol] => ADP [cytosol] + Fe(III)dicitrate [cytosol] + H+ [cytosol] + Phosphate [cytosol]
   Genes: EP10_01165

97. nitrate transport in via proton symport
   H+ [extracellular space] + Nitrate [extracellular space] <=> H+ [cytosol] + Nitrate [cytosol]
   Genes: EP10_06020

98. Nitrate reductase (Ubiquinol-8) (periplasm), EC 1.7.99.4
   2 H+ [cytosol] + Nitrate [cytosol] + Ubiquinol-8 [cytosol] => H2O [cytosol] + 2 H+ [extracellular space] + Nitrite [cytosol] + Ubiquinone-8 [cytosol]
   Genes: EP10_11025 and EP10_11020 and EP10_11030

99. phosphate transport in/out via three Na+ symporter
   3 Na+ [extracellular space] + Phosphate [extracellular space] <=> 3 Na+ [cytosol] + Phosphate [cytosol]
   Genes: EP10_05390

100. Carnitine-ABC transport
   ATP [cytosol] + Carnitine [extracellular space] + H2O [cytosol] => ADP [cytosol] + Carnitine [cytosol] + H+ [cytosol] + Phosphate [cytosol]
   Genes: EP10_19030

101. MOPS transport via ABC system
   ATP [cytosol] + MOPS [extracellular space] + H2O [cytosol] => ADP [cytosol] + MOPS [cytosol] + H+ [cytosol] + Phosphate [cytosol]
   Genes: EP10_09745 and EP10_09740 and EP10_09750

102. cytochrome oxidase bd (menaquinol-8: 2 protons) (periplasm)
   2 H+ [cytosol] + Menaquinol 8 [cytosol] + 0.5 O2 [cytosol] => H2O [cytosol] + 2 H+ [extracellular space] + Menaquinone 8 [cytosol]
   Genes: (KFX35358.1 and KFX35889.1 and EP10_02510 and EP10_04365) or KFX36443.1 or (KFX35357.1 and EP10_02515 and EP10_04360) or EP10_09670

103. TRANS-RXNBWI-115637.ce.maizeexp.GLT
   L-Glutamate [extracellular space] + H+ [extracellular space] <=> L-Glutamate [cytosol] + H+ [cytosol]
   Genes: EP10_06710

104. TRANS-RXNBWI-115572.ce.maizeexp.HYPOXANTHINE
   H+ [extracellular space] + HYXN [extracellular space] <=> H+ [cytosol] + HYXN [cytosol]
   Genes: EP10_13250

105. sulfoacetate transport via ABC system
   ATP [cytosol] + H2O [cytosol] + Sulfoacetate [extracellular space] => ADP [cytosol] + H+ [cytosol] + Phosphate [cytosol] + Sulfoacetate [cytosol]
   Genes: EP10_09745 and EP10_09740 and EP10_09750

106. Dipeptide transport via ABC system (gly-pro-L)
   ATP [cytosol] + gly-pro-L [extracellular space] + H2O [cytosol] => ADP [cytosol] + gly-pro-L [cytosol] + H+ [cytosol] + Phosphate [cytosol]
   Genes: (EP10_11365 and EP10_05085) or (EP10_05095 and EP10_11375) or EP10_05090 or (EP10_11380 and EP10_05110)

107. maltohexaose transport via ABC system (periplasm)
   ATP [cytosol] + H2O [cytosol] + Maltohexaose [extracellular space] => ADP [cytosol] + H+ [cytosol] + Maltohexaose [cytosol] + Phosphate [cytosol]
   Genes: (EP10_03935 and EP10_07870) or (EP10_07875 and EP10_03940) or EP10_04230 or EP10_07865

108. Gly-Leu ABC transporters, EC 3.A.1.5.-
   ATP [cytosol] + Gly-Leu [extracellular space] + H2O [cytosol] => ADP [cytosol] + Gly-Leu [cytosol] + H+ [cytosol] + Phosphate [cytosol]
   Genes: (EP10_11365 and EP10_05085) or (EP10_05095 and EP10_11375) or EP10_05090 or (EP10_11380 and EP10_05110)

109. nonpolar-amino-acid-transporting ATPase, EC 3.6.3.22
   ATP [cytosol] + H2O [cytosol] + L-Isoleucine [extracellular space] => ADP [cytosol] + H+ [cytosol] + L-Isoleucine [cytosol] + Phosphate [cytosol]
   Genes: (EP10_09995 and EP10_04745) or (EP10_04765 and EP10_15690 and EP10_10015) or (EP10_04755 and EP10_10005) or (EP10_04750 and EP10_10000) or (EP10_10010 and EP10_04760)

110. Biotin ABC transporter
   ATP [cytosol] + BIOT [extracellular space] + H2O [cytosol] => ADP [cytosol] + BIOT [cytosol] + H+ [cytosol] + Phosphate [cytosol]
   Genes: EP10_03710 and EP10_04570

111. TRANS-RXNBWI-115525.ce.maizeexp.K+
   H+ [extracellular space] + K+ [cytosol] <=> H+ [cytosol] + K+ [extracellular space]
   Genes: EP10_18775 or EP10_14260

112. TRANS-RXNAVI-26568.ce
   O2 [extracellular space] <=> O2 [cytosol]

113. Vitamin ABC transport
   ATP [cytosol] + Vitamin B12 [extracellular space] + H2O [cytosol] => ADP [cytosol] + Vitamin B12 [cytosol] + H+ [cytosol] + Phosphate [cytosol]
   Genes: EP10_04595 and EP10_12030 and EP10_12040 and EP10_12035

114. Dipeptide transport via ABC system (gly-glu)
   ATP [cytosol] + gly-glu-L [extracellular space] + H2O [cytosol] => ADP [cytosol] + gly-glu-L [cytosol] + H+ [cytosol] + Phosphate [cytosol]
   Genes: (EP10_05085 and EP10_11365) or (EP10_05095 and EP10_11375) or EP10_05090 or (EP10_11380 and EP10_05110)

115. TRANS-RXNBWI-115637.ce.maizeexp.VAL
   H+ [extracellular space] + L-Valine [extracellular space] <=> H+ [cytosol] + L-Valine [cytosol]
   Genes: EP10_02110

116. methanesulfonate transport via ABC system
   ATP [cytosol] + H2O [cytosol] + methanesulfonate [extracellular space] => ADP [cytosol] + H+ [cytosol] + methanesulfonate [cytosol] + Phosphate [cytosol]
   Genes: EP10_09745 and EP10_09740 and EP10_09750

117. oligopeptide-transporting ATPase, EC 3.6.3.23
   ATP [cytosol] + Ala-Gln [extracellular space] + H2O [cytosol] => ADP [cytosol] + Ala-Gln [cytosol] + H+ [cytosol] + Phosphate [cytosol]
   Genes: (EP10_05085 and EP10_11365) or (EP10_05095 and EP10_11375) or EP10_05090 or (EP10_11380 and EP10_05110)

118. Uracil permease
   H+ [extracellular space] + Uracil [extracellular space] <=> H+ [cytosol] + Uracil [cytosol]
   Genes: KFX31711.1 and EP10_14795

119. arsenite transp or ter via unip or t
   Arsenite [cytosol] <=> Arsenite [extracellular space]
   Genes: EP10_04550

120. ATP phosphohydrolase (polar-amino-acid-importing), EC 3.6.3.21, 7.4.2.1
   ATP [cytosol] + L-Glutamine [extracellular space] + H2O [cytosol] => ADP [cytosol] + L-Glutamine [cytosol] + H+ [cytosol] + Phosphate [cytosol]
   Genes: EP10_06295 and EP10_06300 and EP10_01345 and EP10_01340 and EP10_06290 and EP10_06305

121. Dipeptide transport via ABC system (met-ala)
   ATP [cytosol] + met-L-ala-L [extracellular space] + H2O [cytosol] => ADP [cytosol] + met-L-ala-L [cytosol] + H+ [cytosol] + Phosphate [cytosol]
   Genes: (EP10_05085 and EP10_11365) or (EP10_05095 and EP10_11375) or EP10_05090 or (EP10_11380 and EP10_05110)

122. nonpolar-amino-acid-transporting ATPase, EC 3.6.3.22
   ATP [cytosol] + H2O [cytosol] + L-Valine [extracellular space] => ADP [cytosol] + H+ [cytosol] + Phosphate [cytosol] + L-Valine [cytosol]
   Genes: (EP10_09995 and EP10_04745) or (EP10_04765 and EP10_15690 and EP10_10015) or (EP10_04755 and EP10_10005) or (EP10_04750 and EP10_10000) or (EP10_10010 and EP10_04760)

123. Dipeptide transport via ABC system (gly-asn)
   ATP [cytosol] + gly-asn-L [extracellular space] + H2O [cytosol] => ADP [cytosol] + gly-asn-L [cytosol] + H+ [cytosol] + Phosphate [cytosol]
   Genes: (EP10_11365 and EP10_05085) or (EP10_05095 and EP10_11375) or EP10_05090 or (EP10_11380 and EP10_05110)

124. TRANS-RXN-187.ce
   K+ [extracellular space] <=> K+ [cytosol]
   Genes: EP10_00975

125. oligopeptide-transporting ATPase, EC 3.6.3.23
   ATP [cytosol] + Ala-His [extracellular space] + H2O [cytosol] => ADP [cytosol] + Ala-His [cytosol] + H+ [cytosol] + Phosphate [cytosol]
   Genes: (EP10_11365 and EP10_05085) or (EP10_05095 and EP10_11375) or EP10_05090 or (EP10_11380 and EP10_05110)

126. thiamine transport via ABC system
   ATP [cytosol] + H2O [cytosol] + Thiamin [extracellular space] => ADP [cytosol] + H+ [cytosol] + Phosphate [cytosol] + Thiamin [cytosol]
   Genes: EP10_04280 and EP10_04285

127. Maltose permease MAL31
   H+ [extracellular space] + L-Malate [extracellular space] <=> H+ [cytosol] + L-Malate [cytosol]
   Genes: EP10_04440

128. L-lysine transport out via proton antiport reversible
   H+ [extracellular space] + L-Lysine [cytosol] <=> H+ [cytosol] + L-Lysine [extracellular space]
   Genes: EP10_13705

129. CO2 transporter via diffusion
   CO2 [extracellular space] <=> CO2 [cytosol]

130. D-Glucose-ABC transport, EC 3.6.3.17
   ATP [cytosol] + D-Glucose [extracellular space] + H2O [cytosol] => ADP [cytosol] + D-Glucose [cytosol] + H+ [cytosol] + Phosphate [cytosol]
   Genes: (EP10_02225 and EP10_02220) or EP10_04230

131. transport of 4-hydroxybenzyl alcohol [extraorganism-cytosol](passive)
   4-Hydroxy-benzylalcohol [cytosol] => 4-Hydroxy-benzylalcohol [extracellular space]

132. manganese transport in via proton symport
   H+ [extracellular space] + Mn2+ [extracellular space] => H+ [cytosol] + Mn2+ [cytosol]

133. sulfate transport in via proton symport
   H+ [extracellular space] + Sulfate [extracellular space] => H+ [cytosol] + Sulfate [cytosol]

134. chloride (Cl-1) transport via diffusion (extracellular to periplasm)
   Cl- [extracellular space] => Cl- [cytosol]

135. calcium transport in/out via proton antiporter
   Ca2+ [extracellular space] + H+ [cytosol] => Ca2+ [cytosol] + H+ [extracellular space]

136. (R,R)-butanediol transport
   (R,R)-2,3-Butanediol [extracellular space] <=> (R,R)-2,3-Butanediol [cytosol]

137. D-xylose transport via ABC system
   ATP [cytosol] + H2O [cytosol] + D-Xylose [extracellular space] => ADP [cytosol] + H+ [cytosol] + Phosphate [cytosol] + Xylose [cytosol]
   Genes: JPYA01000150

138. Copper transport via ABC system, EC 3.6.3.4
   ATP [cytosol] + Cu2+ [extracellular space] + H2O [cytosol] => ADP [cytosol] + Cu2+ [cytosol] + H+ [cytosol] + Phosphate [cytosol]
   Genes: EP10_08115

139. Copper-transporting ATPase, EC 3.6.3.-, 3.6.3.4
   ATP [cytosol] + Cu2+ [cytosol] + H2O [cytosol] => ADP [cytosol] + Cu2+ [extracellular space] + H+ [cytosol] + Phosphate [cytosol]
   Genes: EP10_08115

140. zinc transport via ABC system, EC 3.6.3.5
   ATP [cytosol] + H2O [cytosol] + Zn2+ [extracellular space] => ADP [cytosol] + H+ [cytosol] + Phosphate [cytosol] + Zn2+ [cytosol]
   Genes: EP10_05535 and EP10_02505 and EP10_05530

141. ZN2t4
   H+ [extracellular space] + K+ [extracellular space] + Zn2+ [cytosol] <=> H+ [cytosol] + K+ [cytosol] + Zn2+ [extracellular space]
   Genes: EP10_12410

142. Mg2+-importing ATPase, EC 3.6.3.2
   ATP [cytosol] + H2O [cytosol] + Mg [extracellular space] => ADP [cytosol] + H+ [cytosol] + Mg [cytosol] + Phosphate [cytosol]

143. TRANS-RXN-141.ce
   Mg [cytosol] <=> Mg [extracellular space]
   Genes: KFX32436.1 or (EP10_12800 and EP10_14165)

144. monosaccharide-transporting ATPase, EC 3.6.3.17
   ATP [cytosol] + H2O [cytosol] + D-Ribose [extracellular space] => ADP [cytosol] + H+ [cytosol] + Phosphate [cytosol] + D-Ribose [cytosol]
   Genes: EP10_13540 and EP10_13545 and EP10_00095 and EP10_13550 and EP10_00090 and EP10_13555

145. D-ribose transport out via ABC system, EC 3.A.1.2.-
   ATP [cytosol] + H2O [cytosol] + D-Ribose [cytosol] => ADP [cytosol] + H+ [cytosol] + Phosphate [cytosol] + D-Ribose [extracellular space]
   Genes: EP10_13540 and EP10_13545 and EP10_00095 and EP10_13550 and EP10_00090 and EP10_13555